RHEA:83747: [protein]-C-terminal carboxyl phosphoethanolamide-GPI(deacylinositol-H8) + H2O = [protein]-C-terminal carboxyl phosphoethanolamide-GPI(deacylinositol-H7) + phosphoethanolamine + H(+)

Left side:
- [protein]-C-terminal carboxyl phosphoethanolamide-GPI(deacylinositol-H8): GENERIC:20210; reactive part a 6-[amino acid carboxyl end amidated-6-phosphoethanolamine-alpha-D-mannosyl-(1->2)-6-phosphoethanolamine-alpha-D-mannosyl-(1->6)-2-phosphoethanolamine-alpha-D-mannosyl-(1->4)-alpha-D-glucosaminyl]-1-(1-radyl,2-acyl-sn-glycero-3-phospho)-1D-myo-inositol residue (CHEBI:233253)
- H2O [water]: CHEBI:15377; formula H2O, charge 0; SMILES O
Right side:
- [protein]-C-terminal carboxyl phosphoethanolamide-GPI(deacylinositol-H7): GENERIC:20211; reactive part a 6-[amino acid carboxyl end amidated-6-phosphoethanolamine-alpha-D-mannosyl-(1->2)-alpha-D-mannosyl-(1->6)-2-phosphoethanolamine-alpha-D-mannosyl-(1->4)-alpha-D-glucosaminyl]-1-(1-radyl,2-acyl-sn-glycero-3-phospho)-1D-myo-inositol residue (CHEBI:233273)
- phosphoethanolamine [O-phosphonatoethanaminium(1−)]: CHEBI:58190; formula C2H7NO4P, charge -1; SMILES [NH3+]CCOP(=O)([O-])[O-]
- H(+) [hydron]: CHEBI:15378; formula H, charge 1; SMILES [H+]
Reaction SMILES (left to right): *N[C@@H]([3*])C(=O)NCCOP(=O)([O-])OC[C@H]1O[C@H](O[C@@H]2[C@@H](OC[C@H]3O[C@H](O[C@H]4[C@H](O)[C@@H]([NH3+])[C@@H](O[C@@H]5[C@@H](O)[C@H](O)[C@@H](O)[C@@H](O)[C@H]5OP(=O)([O-])OC[C@H](CO[1*])OC([2*])=O)O[C@@H]4CO)[C@@H](OP(=O)([O-])OCC[NH3+])[C@@H](O)[C@@H]3O)O[C@H](COP(=O)([O-])OCC[NH3+])[C@@H](O)[C@@H]2O)[C@@H](O)[C@@H](O)[C@@H]1O.[H]O[H]>>*N[C@@H]([3*])C(=O)NCCOP(=O)([O-])OC[C@H]1O[C@H](O[C@@H]2[C@@H](OC[C@H]3O[C@H](O[C@H]4[C@H](O)[C@@H]([NH3+])[C@@H](O[C@@H]5[C@@H](O)[C@H](O)[C@@H](O)[C@@H](O)[C@H]5OP(=O)([O-])OC[C@H](CO[1*])OC([2*])=O)O[C@@H]4CO)[C@@H](OP(=O)([O-])OCC[NH3+])[C@@H](O)[C@@H]3O)O[C@H](CO)[C@@H](O)[C@@H]2O)[C@@H](O)[C@@H](O)[C@@H]1O.[NH3+]CCOP(=O)([O-])[O-].[H+]
Status: approved, chemically balanced.

Enzymes curated in Swiss-Prot (10 proteins, 10 organisms):
- Homo sapiens (Human): MPPE1, Metallophosphoesterase 1 (Q53F39; physiological direction left-to-right; experimental; PMID:19837036, PMID:29374258)
- Ailuropoda melanoleuca (Giant panda): MPPE1, Metallophosphoesterase 1 (D2I2M6; physiological direction left-to-right; by similarity)
- Cricetulus griseus (Chinese hamster) (Cricetulus barabensis griseus): MPPE1, Metallophosphoesterase 1 (C7G3A0; physiological direction left-to-right; by similarity)
- Danio rerio (Zebrafish) (Brachydanio rerio): mppe1, Metallophosphoesterase 1 (Q566Y9; physiological direction left-to-right; by similarity)
- Gallus gallus (Chicken): MPPE1, Metallophosphoesterase 1 (Q5ZK82; physiological direction left-to-right; by similarity)
- Macaca fascicularis (Crab-eating macaque) (Cynomolgus monkey): MPPE1, Metallophosphoesterase 1 (Q9GMS6; physiological direction left-to-right; by similarity)
- Mus musculus (Mouse): Mppe1, Metallophosphoesterase 1 (Q80XL7; physiological direction left-to-right; by similarity)
- Pongo abelii (Sumatran orangutan) (Pongo pygmaeus abelii): MPPE1, Metallophosphoesterase 1 (Q5RET5; physiological direction left-to-right; by similarity)
- Rattus norvegicus (Rat): Mppe1, Metallophosphoesterase 1 (B1WC86; physiological direction left-to-right; by similarity)
- Xenopus laevis (African clawed frog): mppe1, Metallophosphoesterase 1 (Q0IHA5; physiological direction left-to-right; by similarity)

Literature: PMID:19837036
